Pathway: coenzyme A biosynthesis
Organism: Legionella pneumophila (strain Paris)

Class: Cofactor biosynthesis

Sub-pathway: CoA from (R)-pantothenate
Step 1 of 5: Type III pantothenate kinase, gene coaX (lpp0973), UniProt Q5X6J2, EC 2.7.1.33
  (R)-pantothenate + ATP = (R)-4'-phosphopantothenate + ADP + H(+) [RHEA:16373]
  Cofactors: NH4(+), K(+)
  Location: Cytoplasm
  Evidence for the pathway: by sequence model
Step 4 of 5: Phosphopantetheine adenylyltransferase, gene coaD (lpp0609), UniProt Q5X7J6, EC 2.7.7.3
  (R)-4'-phosphopantetheine + ATP + H(+) = 3'-dephospho-CoA + diphosphate [RHEA:19801]
  Cofactors: Mg(2+)
  Location: Cytoplasm
  Evidence for the pathway: by sequence model
Step 5 of 5: Dephospho-CoA kinase, gene coaE (lpp1423), UniProt Q5X597, EC 2.7.1.24
  3'-dephospho-CoA + ATP = ADP + CoA + H(+) [RHEA:18245]
  Location: Cytoplasm
  Evidence for the pathway: by sequence model
